RAB11FIP1 (RAB11 family interacting protein 1 (class I))
Signalling relations curated in SPIKE. Organism: Homo sapiens.

- Upstream: MIR122 inhibits (-) RAB11FIP1. Luciferase activity assay [Tsai 2009, PMID 19296470]
- Interacts with: RAB11A (Y2H) [PMID 17145710, 17353931]